Sfn: innate immunity interactions
Curated in InnateDB. Organism: Mus musculus.

Mefv interacts with Sfn (physical association). anti tag coimmunoprecipitation, epithelial cell, embryonic kidney cell line, PMID 27482109
Sfn physically interacts with CHUK (physical interaction; Sfn dna). chromatin immunoprecipitation assays, keratinocyte, skin, PMID 17643371
Sh3bp4 interacts with Sfn (physical association). two hybrid, PMID 19122209; anti tag coimmunoprecipitation, PMID 19122209
Trp53 physically interacts with Sfn (physical interaction; Sfn dna). chromatin immunoprecipitation assays, keratinocyte, skin, PMID 17643371